Pathway figure: A model for the AA-RCD adaptive pathway due to acid stress
Paper: Acid Stress Triggers Resistance to Acetic Acid-Induced Regulated Cell Death through Hog1 Activation Which Requires RTG2 in Yeast. Nicoletta Guaragnella, et al. Oxid Med Cell Longev. 2019;2019:4651062. PMC6410445, F5

Caption: A model for the AA-RCD adaptive pathway due to acid stress. Acid stress triggers resistance to AA-RCD through a pathway in which RTG2 does not activate the CIT2 upregulation, i.e., mitochondrial retrograde response, but it is required for Hog1 activation which controls the transcriptional upregulation of CTT1, encoding cytosolic catalase. The concomitant increase of catalase activity inhibits the ROS-dependent pathway causing AA-RCD.
